A compound

[Properties]
Formula: C40H43N3O6
Exact mass: 661.3152
Mol weight: 661.7859

This compound is Norbinaltorphimine.
KEGG compound C18130
Also called: norBNI

[Cross-references]
CAS: 105618-26-6
PubChem: 96024347
ChEBI: 81529
NIKKAJI: J294.533I
